EPS biosynthetic pathway in M
Identification of EcpK, a bacterial tyrosine pseudokinase important for exopolysaccharide biosynthesis in Myxococcus xanthus. Luca Blöcher, et al. J Bacteriol. 2025 Apr;207(4). PMC12004946, F1

Schematic model of the EPS biosynthetic pathway in M. xanthus. MXAN_7447 is also sometimes referred to as WzeX (20, 65, 66)

Text mining of the figure suggests these Homo sapiens genes: PLIN1, COL14A1, PTPRU, ERVK-9, ERVK-11, ERVK-19, SLCO2A1, GTS
